Biotin biosynthesis in Thermotoga neapolitana (strain ATCC 49049 / DSM 4359 / NBRC 107923 / NS-E)

Class: Cofactor biosynthesis

Sub-pathway: biotin from 7,8-diaminononanoate
Step 2 of 2: Biotin synthase, gene bioB (CTN_0289), UniProt B9KBR9, EC 2.8.1.6
  (4R,5S)-dethiobiotin + (sulfur carrier)-SH + 2 reduced [2Fe-2S]-[ferredoxin] + 2 S-adenosyl-L-methionine = (sulfur carrier)-H + biotin + 2 5'-deoxyadenosine + 2 L-methionine + 2 oxidized [2Fe-2S]-[ferredoxin] [RHEA:22060]
  Cofactors: [4Fe-4S] cluster, [2Fe-2S] cluster
  Evidence for the pathway: by sequence model
